SPP2 (SGD:S000005674)
Organism: Saccharomyces cerevisiae S288C
Type: Gene Ontology causal activity model

Annotated activities:
- SPP2 has ATPase activator activity; input PRP2 [direct assay: PMID 25561498]
- SPP2 acts in mRNA splicing, via spliceosome [mutant phenotype: PMID 7493316]
Other statements:
- SPP2 (part of spliceosomal complex) [direct assay: PMID 7493316]